EC 2.7.1.223: aminoimidazole riboside kinase (BRENDA)

Protein in Salmonella enterica subsp. enterica serovar Typhimurium: STM4066 (Q8ZKR2) [Dougherty 2003, Zhang 2004]
Substrates and products in Salmonella enterica subsp. enterica serovar Typhimurium: ATP + 5-amino-1-(beta-D-ribosyl)imidazole -> ADP + 5-amino-1-(5-phospho-beta-D-ribosyl)imidazole [Dougherty 2003]
Function in Salmonella enterica subsp. enterica serovar Typhimurium: physiological function (lack of the Stm4066 gene product derepresses transcription of an associated operon (stm4065-4067) that encodes a predicted kinase. STM4066 in multicopy confers the ability to use aminoimidazole riboside as a source of thiamine. The Stm4066 gene product has aminoimidazole riboside kinase activity in vitro) [Dougherty 2003]
Crystal structure in Salmonella enterica subsp. enterica serovar Typhimurium: structure of amidazole riboside kinase, its complex with the aminoimidazole riboside, and with aminoimidazole riboside and an ATP analog, to 2.6 A, 2.9 A, and 2.7 A resolution, respectively. The enzyme does not show significant conformational changes upon substrate binding. The active site is covered by a lid formed by residues 16-28 and 86-100 [Zhang 2004]
Cloning in Salmonella enterica subsp. enterica serovar Typhimurium: expression in Escherichia coli [Dougherty 2003]
Names used in Salmonella enterica subsp. enterica serovar Typhimurium: STM4066 [Dougherty 2003]

Protein in Vibrio cholerae: studied in [Casasola-Rodriguez 2018]
Expression in Vibrio cholerae: up-regulated (the expression of the VCA0656 gene shows the higher expression when the viable but non-culturable state is achieved) [Casasola-Rodriguez 2018]
Names used in Vibrio cholerae: VCA0656 [Casasola-Rodriguez 2018]

Protein in Salmonella enterica subsp. enterica serovar Typhimurium ATCC 700720: STM4066 (Q8ZKR2) [Dougherty 2003, Zhang 2004]
Substrates and products in Salmonella enterica subsp. enterica serovar Typhimurium ATCC 700720: ATP + 5-amino-1-(beta-D-ribosyl)imidazole -> ADP + 5-amino-1-(5-phospho-beta-D-ribosyl)imidazole [Dougherty 2003]

References:
[Dougherty 2003] Dougherty, M.; Downs, D.M. The stm4066 gene product of Salmonella enterica serovar Typhimurium has aminoimidazole riboside (AIRs) kinase activity and allows AIRs to satisfy the thiamine requirement of pur mutant strains (2003), J. Bacteriol., 185, 332-339 .
[Zhang 2004] Zhang, Y.; Dougherty, M.; Downs, D.M.; Ealick, S.E. Crystal structure of an aminoimidazole riboside kinase from Salmonella enterica implications for the evolution of the ribokinase superfamily (2004), Structure, 12, 1809-1821 .
[Casasola-Rodriguez 2018] Casasola-Rodriguez, B.; Ruiz-Palacios, G.M.; Pilar, R.C.; Losano, L.; Ignacio, M.R.; Orta de Velasquez, M.T. Detection of VBNC Vibrio cholerae by RT-real time PCR based on differential gene expression analysis (2018), FEMS Microbiol. Lett., 365, fny156 .